Curated chemical-gene interactions, Comparative Toxicogenomics Database
Organism: Rattus norvegicus

The compound results in increased phosphorylation of protein:
- Akt1, Mapk1, Mapk3 (PMID 16020483)

The compound binds to protein:
- Ar (PMID 14565775)

The compound affects the localization of protein:
- Pgr (PMID 16020483)

Interactions in context:
- Fulvestrant inhibits the reaction [the compound results in increased phosphorylation of AKT1 protein] (PMID 16020483)
- Mifepristone inhibits the reaction [the compound results in increased phosphorylation of AKT1 protein] (PMID 16020483)
- Fulvestrant inhibits the reaction [the compound results in increased phosphorylation of MAPK1 protein] (PMID 16020483)
- Mifepristone inhibits the reaction [the compound results in increased phosphorylation of MAPK1 protein] (PMID 16020483)
- Fulvestrant inhibits the reaction [the compound results in increased phosphorylation of MAPK3 protein] (PMID 16020483)
- Mifepristone inhibits the reaction [the compound results in increased phosphorylation of MAPK3 protein] (PMID 16020483)

Effects on cell and tissue processes:
- the compound inhibits the reaction [Dexamethasone results in increased cell population proliferation], in Breast, Cell Line, Tumor (PMID 7348582)
- the compound results in increased cell population proliferation, in Breast, Cell Line, Tumor (PMID 7348582)
- the compound promotes the reaction [[Cyproterone Acetate co-treated with INS co-treated with EGF] results in increased DNA synthesis involved in DNA repair], in Hepatocytes, Cells, Cultured (PMID 1347714)

Compound: Promegestone (MeSH D011397)
